Organism: Homo sapiens

Regulation collected from pathway and interaction resources:
- HAP1 (Huntingtin-associated protein 1) activates [this gene product] [SIGNOR; PMID 23532844]
- AR (Androgen receptor) regulates transcription of [this gene product] [HTRIdb; PMID 20610535]
- FOXP3 (Forkhead box protein P3) regulates transcription of [this gene product] [HTRIdb; PMID 20554955]
- RUNX1 (Runt-related transcription factor 1) regulates transcription of [this gene product] [PAZAR, ReMap, DoRothEA confidence B; PMID 20019798]

Intercellular roles and location: intracellular

Target: AHI1
Identifier: Q8N157
Protein name: Jouberin